Curated chemical-gene interactions, Comparative Toxicogenomics Database
Organism: Chlorocebus aethiops

Interactions in context:
- the compound binds to and results in increased activity of PPARG protein (PMID 16239165)

Compound: Rosiglitazone (MeSH D000077154)
